Kinetic measurements of one enzymatic reaction
Escherichia coli: hydroxymethylbilane synthase (EC 2.5.1.61), hemC (P06983). Source: Studies on the mechanism of hydroxymethylbilane synthase concerning the role of arginine residues in substrate binding (PMID 2025226).
  forward direction; recombinant; 37 °C; kcat 0.105 ± 0.01 s^-1, Km(Porphobilinogen) 7e-06 ± 2.4e-06 M
  forward direction
Escherichia coli: hydroxymethylbilane synthase (EC 2.5.1.61), hemC (P06983). Source: Purification, N-terminal amino acid sequence and properties of hydroxymethylbilane synthase (porphobilinogen deaminase) from Escherichia coli (PMID 3548707).
  forward direction; 37 °C; Km(Porphobilinogen) 1.4e-05 M
  forward direction; 37 °C; Km(Porphobilinogen) 1.2e-05 M
  forward direction; 37 °C; Km(Porphobilinogen) 6e-06 to 8e-06 M
  forward direction; 37 °C; Km(Porphobilinogen) 1.3e-05 to 1.55e-05 M
  forward direction; 37 °C; Km(Porphobilinogen) 2.05e-05 to 2.5e-05 M
  forward direction; 37 °C; Km(Porphobilinogen) 2.1e-05 M
  forward direction; 37 °C; Km(Porphobilinogen) 1.45e-05 to 1.75e-05 M
  forward direction; 37 °C; Km(Porphobilinogen) 1.9e-05 M
  forward direction; 37 °C; Km(Porphobilinogen) 1.6e-05 M
  forward direction; 37 °C; Km(Porphobilinogen) 2.2e-05 M
  forward direction; 37 °C; Km(Porphobilinogen) 1.85e-05 M
Homo sapiens: hydroxymethylbilane synthase (EC 2.5.1.61), HMBS (P08397). Source: Conformational stability and activity analysis of two hydroxymethylbilane synthase mutants, K132N and V215E, with different phenotypic association with acute intermittent porphyria (PMID 23815679).
  forward direction; rate law Michaelis-Menten; recombinant; pH 8.2, 37 °C; Km(Porphobilinogen) 4.8e-05 ± 5e-06 M, Vmax 3.503e-07 ± 2.083e-08 mol s^-1 g^-1, concentration(Porphobilinogen) 1.5e-06 to 0.004 M
  forward direction
Rattus norvegicus: hydroxymethylbilane synthase (EC 2.5.1.61).
  forward direction; rate law Michaelis-Menten; pH 8.2, 37 °C; concentration(unknown compound) 1 mg/ml, Km(Porphobilinogen) 1.2e-05 M, concentration(Porphobilinogen) 1.4e-05 to 5e-05 M
  forward direction; rate law Activation; pH 8.2, 37 °C; Activation constant(Folate) 0.00166 M, concentration(Folate) 0.0005 to 0.002 M, concentration(Porphobilinogen) 1.4e-05 to 5e-05 M, concentration(unknown compound) 1 mg/ml, Km(Porphobilinogen) 1.2e-05 M

Reaction: H2O + 4 Porphobilinogen <-> 4 NH3 + Hydroxymethylbilane (SABIO-RK)